Reaction: NADH + H+ + 2-(1-Imidazolyl)-1-(4-methoxyphenyl)-2-methyl-1-propanone <-> NAD+ + 1-(4-Methoxyphenyl)-2-methyl-2-(1H-imidazol-1-yl)-1-propanol (SABIO-RK)

Comamonas testosteroni: 3alpha-hydroxysteroid dehydrogenase (B-specific) (EC 1.1.1.50).
  2-(1-Imidazolyl)-1-(4-methoxyphenyl)-2-methyl-1-propanone + NADH + H+ => NAD+ + 1-(4-Methoxyphenyl)-2-methyl-2-(1H-imidazol-1-yl)-1-propanol; pH 7; concentration(NADH) 0.0002 M, Km(2-(1-Imidazolyl)-1-(4-methoxyphenyl)-2-methyl-1-propanone) 0.001 M, Vmax 1.3e-05 mol s^-1 g^-1
Comamonas testosteroni: 3alpha-hydroxysteroid dehydrogenase (B-specific) (EC 1.1.1.50), hsdA (P80702). Source: Functional expression, purification, and characterization of 3alpha-hydroxysteroid dehydrogenase/carbonyl reductase from Comamonas testosteroni (PMID 10833462).
  H+ + NADH + 2-(1-Imidazolyl)-1-(4-methoxyphenyl)-2-methyl-1-propanone => 1-(4-Methoxyphenyl)-2-methyl-2-(1H-imidazol-1-yl)-1-propanol + NAD+; recombinant; pH 7; concentration(NADH) 0.0002 M, Km(2-(1-Imidazolyl)-1-(4-methoxyphenyl)-2-methyl-1-propanone) 0.001807 M, Vmax 0.02147 mol s^-1 g^-1